Organism: Mus musculus

Receptors in cell-cell communication lists:
1. Nectin1 (Nectin-1): listed by ConnectomeDB2025; inferred from the human pair; PMID 11544254, 12011057
2. Tigit (T-cell immunoreceptor with Ig and ITIM domains): listed by ConnectomeDB2025; inferred from the human pair; PMID 32503945, 37542773

Ligand: Nectin4
Protein name: Nectin-4